Pathway: UMP biosynthesis via salvage pathway
Organism: Beutenbergia cavernae (strain ATCC BAA-8 / DSM 12333 / CCUG 43141 / JCM 11478 / NBRC 16432 / NCIMB 13614 / HKI 0122)

Class: Pyrimidine metabolism

Sub-pathway: UMP from uracil
Step 1 of 1: Uracil phosphoribosyltransferase, gene upp (Bcav_0515), UniProt C5BXA3, EC 2.4.2.9
  UMP + diphosphate = 5-phospho-alpha-D-ribose 1-diphosphate + uracil [RHEA:13017]
  Cofactors: Mg(2+)
  Regulation: Allosterically activated by GTP.
  Evidence for the pathway: by sequence model
